Pathway: L-lysine biosynthesis via DAP pathway
Organism: Pelodictyon phaeoclathratiforme (strain DSM 5477 / BU-1)

Class: Amino-acid biosynthesis

Sub-pathway: (S)-tetrahydrodipicolinate from L-aspartate
Step 3 of 4: 4-hydroxy-tetrahydrodipicolinate synthase, gene dapA (Ppha_0699), UniProt B4SE03, EC 4.3.3.7
  L-aspartate 4-semialdehyde + pyruvate = (2S,4S)-4-hydroxy-2,3,4,5-tetrahydrodipicolinate + H2O + H(+) [RHEA:34171]
  Location: Cytoplasm
  Evidence for the pathway: by sequence model
Step 4 of 4: 4-hydroxy-tetrahydrodipicolinate reductase, gene dapB (Ppha_2437), UniProt B4SEU9, EC 1.17.1.8
  (S)-2,3,4,5-tetrahydrodipicolinate + NAD(+) + H2O = (2S,4S)-4-hydroxy-2,3,4,5-tetrahydrodipicolinate + NADH + H(+) [RHEA:35323]
  (S)-2,3,4,5-tetrahydrodipicolinate + NADP(+) + H2O = (2S,4S)-4-hydroxy-2,3,4,5-tetrahydrodipicolinate + NADPH + H(+) [RHEA:35331]
  Location: Cytoplasm
  Function: Catalyzes the conversion of 4-hydroxy-tetrahydrodipicolinate (HTPA) to tetrahydrodipicolinate.
  Evidence for the pathway: by sequence model
